trehalose degradation V

Organisms with evidence: Streptococcus mutans, Homo sapiens, Escherichia coli str. K-12 substr. MG1655, Arabidopsis thaliana, Saccharomyces cerevisiae, Thermotoga maritima, Nicotiana tabacum, Giardia duodenalis, Bacillus subtilis, Pseudomonas aeruginosa, Mycobacterium tuberculosis H37Rv, Bifidobacterium longum, Lactococcus lactis, Solanum tuberosum, Yersinia enterocolitica (type O:8), Grifola frondosa, Lentinus sajor-caju
Source: MetaCyc
The source copy stores no step order; order and directions below are inferred from shared metabolites.

Identifier: PWY-2723
Pathway class: Trehalose Degradation
Expected taxonomic range: Fungi
Key reactions: trehalose phosphorylase

Steps:
1. D-glucopyranose + ATP => D-glucopyranose 6-phosphate + ADP + H+ (EC 2.7.1.1, 2.7.1.2; GLUCOKIN-RXN)
   enzyme: glucokinase [Streptococcus mutans], encoded by glk (Q8DVE8); activated by Co2+ (allosteric), Mn2+ (allosteric); inhibited by β-D-glucose 6-phosphate (competitive), ADP (noncompetitive)
   enzyme: D-glucopyranose 6-kinase [Homo sapiens], encoded by HK3 (P52790), HK1 (P19367); located in membrane
   enzyme: glucokinase [Escherichia coli], encoded by glk (b2388); inhibited by D-glucosamine, phosphoenolpyruvate (competitive); located in cytosol
   enzyme: hexokinase [Arabidopsis thaliana], encoded by HXK2 (At2g19860), HXK1 (At4g29130)
   enzyme: glucokinase [Saccharomyces cerevisiae], encoded by GLK1 (YCL040W)
   enzyme: glucokinase [Thermotoga maritima], encoded by glk (TM_1469); activated by Co2+ (allosteric), Mn2+ (allosteric), Mg2+ (allosteric)
   enzyme: ATP:D-glucose 6-phosphotransferase [Nicotiana tabacum], encoded by Hxk2 (Q6Q8A5); located in chloroplast stroma
   enzyme: D-glucopyranose 6-kinase [Homo sapiens], encoded by HK2 (P52789); located in mitochondrial outer membrane
   enzyme: α-D-glucopyranose 6-kinase [Homo sapiens], encoded by HK2 (P52789); located in mitochondrial outer membrane
   enzyme: glucokinase [Homo sapiens], encoded by GCK (P35557)
   enzyme: α-D-glucopyranose 6-kinase [Homo sapiens], encoded by HK3 (P52790), HK1 (P19367); located in membrane
   enzyme: glucokinase [Giardia intestinalis], encoded by GL50803_8826 (E2RU42); inhibited by ADP (competitive), β-D-glucose 6-phosphate (competitive)
   enzyme: glucokinase [Bacillus subtilis], encoded by glcK (BSU24850); located in cytosol
2. D-glucopyranose 6-phosphate <=> α-D-glucopyranose 1-phosphate (EC 5.4.2.2; PHOSPHOGLUCMUT-RXN)
   enzyme: phosphoglucomutase [Saccharomyces cerevisiae], encoded by PGM2 (YMR105C); inhibited by Li+
   enzyme: phosphoglucomutase [Homo sapiens], encoded by PGM2 (MSTP006)
   enzyme: phosphoglucomutase [Arabidopsis thaliana], encoded by PGM (At5g51820)
   enzyme: phosphoglucomutase [Saccharomyces cerevisiae], encoded by PGM1 (YKL127W)
   enzyme: α-phosphoglucomutase [Bacillus subtilis], encoded by pgcA (BSU09310)
   enzyme: phosphoglucomutase [Pseudomonas aeruginosa], encoded by algC (PA5322); cofactors: Mg2+
   enzyme: α-phosphoglucomutase, gene not recorded (protein StpPGM)
   enzyme: phosphoglucomutase [Homo sapiens], encoded by PGM2 (MSTP006); activated by Mg2+ (allosteric)
   enzyme: phosphoglucomutase [Escherichia coli], encoded by pgm (b0688); cofactors: Mg2+; activated by α-glucose 1,6-bisphosphate, L-cysteine; inhibited by acetyl-CoA (noncompetitive), GTP (noncompetitive), Be2+, p-chloromercuribenzoate, α-glucose 1,6-bisphosphate (competitive), Mn2+, Fe2+, dTDP (noncompetitive), α-D-glucopyranose 1-phosphate (competitive), Cu+, coenzyme A (noncompetitive), Al3+; located in cytosol
   enzyme: phosphoglucomutase [Mycobacterium tuberculosis], encoded by pgmA (I6Y2G3); inhibited by β-D-fructose 2,6-bisphosphate (competitive); located in cytosol
   enzyme: phosphoglucomutase [Homo sapiens], encoded by PGM1 (P36871); cofactors: Mg2+; located in cytoplasm
   enzyme: phosphoglucomutase [Bifidobacterium longum], encoded by pgmA
   enzyme: phosphoglucomutase [Lactococcus lactis], encoded by pgmA
   enzyme: phosphoglucomutase [Solanum tuberosum], encoded by pgm II
   enzyme: phosphoglucomutase [Yersinia enterocolitica (type O:8)], encoded by pgm (A1JQP9)
3. α-D-glucopyranose + α-D-glucopyranose 1-phosphate <=> α,α-trehalose + phosphate (EC 2.4.1.231; RXN-4441)
   enzyme: trehalose phosphorylase, gene not recorded (protein trehalose phosphorylase subunit); inhibited by ADP (competitive), ATP (competitive), Co2+, Cu2+, validamycin A (competitive)
   enzyme: trehalose phosphorylase [Grifola frondosa], encoded by TSase (O75003); inhibited by Zn2+, Cu2+
   enzyme: trehalose phosphorylase [Lentinus sajor-caju], encoded by PsTP (Q9UV63)

Genes (21): glk, HK3, HK1, HXK2, GLK1, Hxk2, HK2, GCK, GL50803_8826, HXK1, glcK, PGM2, PGM, PGM1, pgcA, algC, pgm, pgmA, pgm II, TSase, PsTP
